# hsa-miR-4663

Organism: Homo sapiens
Source: miRTarBase
Content: experimentally tested microRNA to target interactions; genes are those of the organism named

Weak evidence from HITS-CLIP, PMID 19536157 (3):
ATP9A, TBC1D10B, MAPK8IP2

Weak evidence from HITS-CLIP, PMID 22927820 (1):
HNRNPU

Weak evidence from HITS-CLIP, PMID 23313552 (4):
CHD9, NUP210, TEX261, ZNF33A

Weak evidence from HITS-CLIP, PMID 23824327 (14):
CCL22, ZNF573, OTUD7B, TOMM20, TRUB2, MTMR10, SNX9, KLHL21, HHAT, RAD54L2, SENP8, TMEM59, ZNF629, EPB41L4B

Weak evidence from HITS-CLIP, PMID 27418678 (1):
- TTYH1 (tweety family member 1)

Weak evidence from PAR-CLIP, HITS-CLIP, PMID 21572407 (1):
SLC30A7

Weak evidence from PAR-CLIP, PMID 20371350 (2):
- KLF13 (KLF transcription factor 13)
- PEX26 (peroxisomal biogenesis factor 26)

Weak evidence from PAR-CLIP, PMID 21572407 (6):
HOXB3 KIAA0408 MASTL RPS6KA5 DSTN ZNF200

Weak evidence from PAR-CLIP, PMID 22012620 (12):
- ABHD15 (abhydrolase domain containing 15)
- CSTF1 (cleavage stimulation factor subunit 1)
- FRK (fyn related Src family tyrosine kinase)
- IL17REL (interleukin 17 receptor E like)
- KMT2C (lysine methyltransferase 2C)
- KY (kyphoscoliosis peptidase)
- PLA2G4D (phospholipase A2 group IVD)
- SF3A3 (splicing factor 3a subunit 3)
- SV2B (synaptic vesicle glycoprotein 2B)
- TMEM105 (TMEM105 long non-coding RNA)
- UMPS (uridine monophosphate synthetase)
- VANGL1 (VANGL planar cell polarity protein 1)

Weak evidence from PAR-CLIP, PMID 22100165 (3):
CLIC5, GPHRB, GPHRA

Weak evidence from PAR-CLIP, PMID 22291592 (3):
- KREMEN1 (kringle containing transmembrane protein 1)
- RGS11 (regulator of G protein signaling 11)
- VAMP1 (vesicle associated membrane protein 1)

Weak evidence from PAR-CLIP, PMID 23446348 (9):
ZNF514, ARID2, GABPB1, KCNK6, ZNF12, MIXL1, F2RL3, UBXN2A, FGD6

Weak evidence from PAR-CLIP, PMID 23592263 (7):
BCL7B, GPR157, FABP3, VPS52, QDPR, RAB2A, PPP1R15B

Weak evidence from PAR-CLIP, PMID 26701625 (10):
CCDC9B CLDN7 EIF4H H4C5 IST1 MEX3D PLEKHB2 SLC7A5 SREBF1 ZNF584

Weak evidence from PAR-CLIP, PMID 27292025 (3):
POLR1A, GPRIN2, DSTYK
